A compound

[Properties]
* Formula: C28H48O5
* Exact mass: 464.3502
* Mol weight: 464.68

[Reactions]
* Teasterone + [Reduced NADPH---hemoprotein reductase] + Oxygen <=> this compound + [Oxidized NADPH---hemoprotein reductase] + 2 H2O (R08840, EC 1.14.14.180, 1.14.14.-)
* this compound <=> 7-Oxatyphasterol (R08842)
* 6-Deoxoteasterone + 3 Oxygen + 3 [Reduced NADPH---hemoprotein reductase] <=> this compound + 4 H2O + 3 [Oxidized NADPH---hemoprotein reductase] (R10684, EC 1.14.-.-)

[Pathways]
* Brassinosteroid biosynthesis (map00905)

[Classification]
* Lipids > ST  Sterol lipids > ST01 Sterols > ST0114 Brassinolides and derivatives

The compound described above: 7-Oxateasterone
KEGG compound C17733
Also called: (22R,23R,24S)-3beta,22,23-Trihydroxy-7-oxa-5alpha-ergostane-6-one

[Cross-references]
* PubChem: 96024063
* ChEBI: 81305
* J-GLOBAL: J491.113J
